# Tylosin biosynthesis, methylmalonyl-CoA + malonyl-CoA => tylactone => tylosin
KEGG module M00773
Class: Pathway modules > Biosynthesis of terpenoids and polyketides > Macrolide biosynthesis

Reaction steps
(1) Methylmalonyl-CoA + Malonyl-CoA => Tylactone. 5 Methylmalonyl-CoA + 2 Malonyl-CoA + (2S)-Ethylmalonyl-CoA + 7 NADPH + 7 H+ <=> 8 CoA + Tylactone + 8 CO2 + 3 H2O + 7 NADP+ (R06448); catalysed by tylactone synthase 1 (tylG1, K15988), tylactone synthase 2 (tylG2, K24555), tylactone synthase 3 (tylG3, K24556), tylactone synthase 4 (tylG4, K24557), tylactone synthase 5 (tylG5, K24558).
(2) Tylactone => 5-O-beta-D-Mycaminosyltylactone. Tylactone + dTDP-D-mycaminose <=> 5-O-beta-D-Mycaminosyltylactone + dTDP (R06450, EC 2.4.1.316); catalysed by tylactone mycaminosyltransferase (tylMII, K15989), tylactone mycaminosyltransferase auxiliary protein (tylMIII, K15990).
(3) 5-O-beta-D-Mycaminosyltylactone => 20-Oxo-5-O-beta-mycaminosyltylactone. 5-O-beta-D-Mycaminosyltylactone + 2 NADPH + 2 Oxygen + 2 H+ <=> 20-Oxo-5-O-beta-mycaminosyltylactone + 2 NADP+ + 3 H2O (R06449); catalysed by cytochrome P450 TylI (tylI, CYP113B, K15992).
(4) 20-Oxo-5-O-beta-mycaminosyltylactone => 5-O-beta-D-Mycaminosyltylonolide. 20-Oxo-5-O-beta-mycaminosyltylactone + 2 Reduced ferredoxin + 2 H+ + Oxygen <=> 5-O-beta-D-Mycaminosyltylonolide + 2 Oxidized ferredoxin + H2O (R10656, EC 1.14.15.34); catalysed by 20-oxo-5-O-mycaminosyltylactone 23-monooxygenase (tylHI, CYP105L1, K15991).
(5) 5-O-beta-D-Mycaminosyltylonolide => Demethyllactenocin. 5-O-beta-D-Mycaminosyltylonolide + dTDP-6-deoxy-D-allose <=> Demethyllactenocin + dTDP (R06451, EC 2.4.1.317); catalysed by O-mycaminosyltylonolide 6-deoxyallosyltransferase (tylN, K15993).
(6) Demethyllactenocin => Demethylmacrocin. Demethyllactenocin + dTDP-L-mycarose <=> Demethylmacrocin + dTDP (R06452, EC 2.4.1.318); catalysed by demethyllactenocin mycarosyltransferase (tylCV, K15994).
(7) Demethylmacrocin => Macrocin. S-Adenosyl-L-methionine + Demethylmacrocin <=> S-Adenosyl-L-homocysteine + Macrocin (R02859, EC 2.1.1.102); catalysed by demethylmacrocin O-methyltransferase (tylE, K15995).
(8) Macrocin => Tylosin. S-Adenosyl-L-methionine + Macrocin <=> S-Adenosyl-L-homocysteine + Tylosin (R02858, EC 2.1.1.101); catalysed by macrocin O-methyltransferase (tylF, K15996).

Required orthologs, block by block
(1) complex of tylactone synthase 1 (tylG1, K15988) + tylactone synthase 2 (tylG2, K24555) + tylactone synthase 3 (tylG3, K24556) + tylactone synthase 4 (tylG4, K24557) + tylactone synthase 5 (tylG5, K24558)
(2) complex of tylactone mycaminosyltransferase (tylMII, K15989) + tylactone mycaminosyltransferase auxiliary protein (tylMIII, K15990)
(3) cytochrome P450 TylI (tylI, CYP113B, K15992)
(4) 20-oxo-5-O-mycaminosyltylactone 23-monooxygenase (tylHI, CYP105L1, K15991)
(5) O-mycaminosyltylonolide 6-deoxyallosyltransferase (tylN, K15993)
(6) demethyllactenocin mycarosyltransferase (tylCV, K15994)
(7) demethylmacrocin O-methyltransferase (tylE, K15995)
(8) macrocin O-methyltransferase (tylF, K15996)

Logical definition
K15988+K24555+K24556+K24557+K24558 K15989+K15990 K15992 K15991 K15993 K15994 K15995 K15996

Pathways
- Biosynthesis of 12-, 14- and 16-membered macrolides (map00522)
- Metabolic pathways (map01100)
- Biosynthesis of secondary metabolites (map01110)
